Reaction: H+ + UDP-N-acetyl-3-(1-carboxyvinyl)-D-glucosamine + alpha-NADPH <-> UDP-N-acetylmuramate + alpha-NADP+ (SABIO-RK)

Escherichia coli: UDP-N-acetylmuramate dehydrogenase (EC 1.3.1.98), murB (P08373). Source: Steady-state kinetic mechanism of Escherichia coli UDP-N-acetylenolpyruvylglucosamine reductase (PMID 7727397).
  alpha-NADPH + UDP-N-acetyl-3-(1-carboxyvinyl)-D-glucosamine + H+ => UDP-N-acetylmuramate + alpha-NADP+; rate law Michaelis-Menten; pH 8, 37 °C; Km(alpha-NADPH) 0.00078 ± 0.00012 M, concentration(unknown compound) 0.001 mg/ml, concentration(alpha-NADPH) 0 to 0.002 M, kcat 42 ± 3 s^-1, concentration(UDP-N-acetyl-3-(1-carboxyvinyl)-D-glucosamine) 0.000125 M